Possible Homo sapiens genes, matched automatically to the figure's text: RAC1, BCR, SYK, PI3, PTEN, MAG, BAD, ME1, MYB, MDM2

Caption: Differentially expressed genes between normal mammary tissues and triple negative breast cancer tissues involved in PI3K/Akt signaling pathway based on the Kyoto Encyclopedia of Genes and Genomes analysis. Copyright permission was granted by Kanehisa Laboratories.
Paper: Sericin inhibits MDA-MB-468 cell proliferation via the PI3K/Akt pathway in triple-negative breast cancer. Lin Niu, et al. Mol Med Rep. 2021 Feb;23(2):140. PMC7751468, F6
Pathway figure: Differentially expressed genes between normal mammary tissues and triple negative breast cancer tissues involved in PI3K/Akt signaling pathway based on the Kyoto Encyclopedia of Genes and Genomes analysis
